o-Hydroxylaminobenzoate (cpd14952) in ModelSEED biochemistry

formula C7H6NO3, charge -1, mass 152.0; SMILES O=C([O-])c1ccccc1NO; InChIKey JKRIWPXSEMPTNP-UHFFFAOYSA-M

Synonyms: 2-Hydroxylaminobenzoic acid; 2-hydroxylaminobenzoate; 2-hydroxylaminobenzoic acid; o-hydroxylaminobenzoic acid

KEGG C16235; MetaCyc CPD-9169

Formed in:
- 2 NADPH + 2 H+ + o-Nitrobenzoate => H2O + 2 NADP + o-Hydroxylaminobenzoate (rxn07541, EC 1.7.1.-)
Consumed in:
- o-Hydroxylaminobenzoate <=> 3-Hydroxyanthranilate (rxn07544, EC 5.4.99.-)
- 2 H+ + o-Hydroxylaminobenzoate => H2O + Anthranilate (rxn07548, EC 1.4.-.-)
- H+ + o-Hydroxylaminobenzoate + NADH-P-OR-NOP <=> H2O + Anthranilate + NAD-P-OR-NOP (rxn25193)
- NADPH + H+ + o-Hydroxylaminobenzoate => H2O + NADP + Anthranilate (rxn37373)
- NADH + H+ + o-Hydroxylaminobenzoate => H2O + NAD + Anthranilate (rxn37374)